MNXR106411: hydrogen cyanide aminohydrolase

Reaction: formate (MNXM39) + NH4(+) (MNXM729302) = hydrogen cyanide (MNXM727657) + 2 H2O (WATER)
Mass and charge balanced.
EC numbers: 3.5.5.-

The same reaction in each source database:
- KEGG R00152 (hydrogen cyanide aminohydrolase): Hydrogen cyanide + 2 H2O <=> Ammonia + Formate
- ModelSEED rxn39260 (hydrogen cyanide aminohydrolase): 2 H2O + HCN = NH3 + Formate
